Pathway figure: Characterization of glycoproteins in pancreatic cyst fluid using a high performance multiple lectin affinity chromatography platform
Paper: Characterization of glycoproteins in pancreatic cyst fluid using a high performance multiple lectin affinity chromatography platform. Francisca Owusu Gbormittah, et al. J Proteome Res. ;13(1):289-299. PMC4142219, F3
Text mining of the figure suggests these Homo sapiens genes: CCK, AMY2A, AMY2B, CTRL, RHOA, RAC1, PNLIP, LRP2, CFTR

Caption: Genes in the pathway are circled as follows; Blue: up-regulated potential target proteins in mucinous subtypes; Red: up-regulated proteins in mucinous subtypes with less fold change; Yellow: proteins identified in glycoproteomics with no change in relative abundance based on spectral count.The following annotations were used; a Proteins observed more in M-LAC bound fraction; b Proteins observed more in unbound fraction; c Proteins observed equally in both unbound and bound fractions.
